Pathway figure: Hypothesized pathway for the production of prokaryotic glycolipids in C
Paper: Study of Synthesis Pathways of the Essential Polyunsaturated Fatty Acid 20:5n-3 in the Diatom Chaetoceros Muelleri Using 13C-Isotope Labeling. Marine Remize, et al. Biomolecules. 2020 May;10(5):797. PMC7277837, F13
Candidate Homo sapiens genes, from OCR of the figure and alias matching: LPA, FAS, GAL, PC

Caption: Hypothesized pathway for the production of prokaryotic glycolipids in C. muelleri. Two pathways can produce DAG: one is located in the chloroplast (prokayotic pathway), the other in the endoplasmic reticulum (ER) (eukaryotic pathway). The 20:5n-3-CoA used for glycolipids synthesis is produced in the ER and collected from it to form prokaryotic DAG. This DAG can be further used to create glycolipids (configuration sn-1: 20:5n-3 and sn-2: 16:3n-4). The eukaryotic pathway in the ER could also explain the similar concentration dynamics observed between 20:5n-3 and 18:4n-3. CoA: co-enzyme A. DAG: diacylglycerol, DGD: digalactodiacylglycerol synthase, DGDG: digalactodiacylglycerol, G3P: glycerol-3-phosphate, GPAT: acyl-CoA-glycerol-3-phosphate acyltransferase, LPA: lysophosphatidic acid, LPAAT: acyl-CoA-lysophosphatidic-acid-acyltransferase, MGD: monogalactodiacylglycerol synthase, MGDG: monogalactodiacylglycerol, PA: phosphatidic acid, PAP: acyl-CoA-phosphatidic acid phosphatase, PC: phosphatidylcholine.
